EC 2.7.1.127: inositol-trisphosphate 3-kinase (BRENDA) (part 8 of 8)
Reaction: ATP + 1D-myo-inositol 1,4,5-trisphosphate = ADP + 1D-myo-inositol 1,3,4,5-tetrakisphosphate

Cloning (continued):
- generation of knock-out mice; Mus musculus [Kim 2009, Jia 2008]
- generation of knock-out rats and point mutant, IP3K-A is overexpressed in DIV 22 hippocampal neurons by infection with adenovirus containing full-length IP3K-A; Rattus norvegicus [Kim 2009]
- inositol 1,4,5-trisphosphate 3-kinase B-deficient mice are crossed to transgenic mice that express a B cell receptor specific for hen egg lysozyme; Mus musculus [Miller 2009]
- IP3K is overexpressed in Escherichia coli; Rattus norvegicus [Choi 1997]
- isoenzyme A is cloned and overexpressed in CHO cells; Homo sapiens [Communi 1997]
- isoform B is cloned and expressed in pTet-Off-transfected HeLa cells; Rattus norvegicus [Millard 2000]
- isozymes IP3K-A and IP3K-B, expression of a fragment comprising the catalytic domain and the CaM binding domain, residues 165-462 of isozyme A, of the wild-type and mutant isozyme A and isozyme B, respectively, in Escherichia coli strain BL21(DE3); Homo sapiens [Mayr 2005]
- overexpression of enzyme D-IP3K1 leads to increased resistance of flies to H2O2, but not to paraquat-induced oxidative stress, due to a decreased 1D-myo-inositol 1,4,5-trisphosphate level; Drosophila melanogaster [Xia 2005]
- stable expression of the C-terminal catalytic domain 3KA-cat30, comprising residues Ser185-Arg459, as N-terminally His-tagged and S-tagged protein in Escherichia coli strain BL21(DE3); Rattus norvegicus [Poinas 2005]
- transient expression of isozyme B fragment 108-170 fused to EGFP in NRK 52E and PC12 cells co-localizes with F-actin, overexpression of isozyme B fused to EGFP in Escherichia coli, the enzyme co-localizes in with the cytoskeleton as well as with the endoplasmic reticulum and the plasma membrane, overexpression of inactive isozyme B lacking the F-actin target sequence at the noncatalytical N-terminus; Homo sapiens [Brehm 2004]
- transient expression of isozyme B in NRK 52E and PC12 cells, DNA and amino acid sequence determination and analysis, expression of isoform B comprising residues 555-934 as Strep-Tactin-tagged enzyme in Escherichia coli strain XL1-Blue, expression of isoform B comprising residues 108-170 as GST-fusion protein in Escherichia coli strain BL21(DE3); Rattus norvegicus [Brehm 2004]

Purification:
- 114fold; Bos taurus [Wang 1995]
- 16100fold; Rattus norvegicus [Lee 1990]
- 195fold; Sus scrofa [Yamaguchi 1988]
- 20fold; Rattus norvegicus [Biden 1987]
- 2700fold; Rattus norvegicus [Johanson 1988]
- 27800fold; Bos taurus [Takazawa 1989b]
- 403fold; Rattus norvegicus [Takazawa 1990]
- 4662fold; Homo sapiens [Communi 1994]
- 83fold; Rattus norvegicus [Shin 1995]
- 943fold; Homo sapiens [Lin 1993]
- By phosphocellulose.; Rattus norvegicus [Mayr 2007]
- calmodulin-Sepharose affinity chromatography; Homo sapiens [Communi 1994, Lin 1993]
- cerebellum, partial; Bos taurus [Takazawa 1988]
- elution of recombinant Itpka isozyme with 0.5% SDS and 0.1 mM EGTA from calmodulin affinity column; Rattus norvegicus [Erneux 2016]
- His6-tagged fragment comprising residues 151-461 from Escherichia coli by nickel affinity chromatography, unlabeled or selenomethionine-labeled recombinant residues 185-459 of the catalytic domain of isozyme A fused to GST from Escherichia coli by glutathione affinity chromatography, removal of the GST-tag by recombinant TEV protease, further purification by a heparin affinity chromatography, and gel filtration; Homo sapiens [Gonzalez 2004]
- isoenzyme B; Homo sapiens, Rattus norvegicus [Communi 1999]
- native enzyme partially by nuclear fraction preparation; Rattus norvegicus, Saccharomyces cerevisiae [Resnick 2005]
- partial; Rattus norvegicus, Sus scrofa, Cavia porcellus [Hansen 1986, Irvine 1986, Johanson 1988, Takazawa 1988, Biden 1987, Yamaguchi 1987, Kimura 1987]
- purification of GST-inositol 1,4,5-trisphosphate-3-kinase-A protein; Homo sapiens [Windhorst 2009]
- Purification of IP3K isoform A and point mutant are performed by phosphocellulose and calmodulin affinity chromatography.; Gallus gallus [Mayr 2007]
- Purification of IP3K isoform A is performed by phosphocellulose and calmodulin affinity chromatography.; Homo sapiens [Mayr 2007]
- Purification of IP3K isoform B is performed by phosphocellulose and calmodulin affinity chromatography.; Homo sapiens [Mayr 2007]
- purified in the presence of SDS as a doublet of a MW of approximately 50000; Rattus norvegicus [Takazawa 1990]
- recombinant GST-fusion isoform B comprising residues 108-170 by glutathione affinity chromatography, recombinant truncated Strep-tagged isozyme B by affinity chromatography; Rattus norvegicus [Brehm 2004]
- recombinant IP3K overexpressed in Escherichia coli; Rattus norvegicus [Choi 1997, Shin 1995]
- recombinant isoenzyme A overexpressed in CHO cells; Homo sapiens [Communi 1997]
- recombinant isoforms A and B, overexpressed in B31 rat fibroblast, isoform A: 11005fold, isoform B: 43806fold; Rattus norvegicus [Woodring 1997]
- recombinant isozyme ITPKA from Escherichia coli strain BL21 by phosphocellulose chromatography and calmodulin affinity chromatography; Homo sapiens [Schroeder 2013]
- recombinant N-terminally GST-tagged isozyme ITPKA from Escherichia coli strain BL21 C41lys by glutathione affinity chromatography; Mus musculus [Koester 2016]
- recombinant N-terminally His-tagged and S-tagged C-terminal catalytic domain 3KA-cat30, comprising residues Ser185-Arg459, from Escherichia coli strain BL21(DE3) by nickel and S-protein affinity chromatography, and gel filtration; Rattus norvegicus [Poinas 2005]
- recombinant wild-type or mutant fragments comprising the catalytic domain and the CaM binding domain of isozyme IP3K-A and IP3K-B from Escherichia coli strain BL21(DE3) by phosphocellulose and CaM affinity chromatography; Homo sapiens [Mayr 2005]
- recombinant wild-type or mutant fragments comprising the catalytic domain and the CaM binding domain of isozyme IP3K-A from Escherichia coli strain BL21(DE3) by phosphocellulose and CaM affinity chromatography; Gallus gallus [Mayr 2005]
- unlabeled or selenomethionine-labeled recombinant residues 185-459 of the catalytic domain of isozyme A fused to GST from Escherichia coli by glutathione affinity chromatography, removal of the GST-tag by recombinant TEV protease, further purification by a second step of glutathione affinity chromatography, adsorption chromatography, and gel filtration; Rattus norvegicus [Miller 2004]

Application:
- diagnostics (in lung and breast cancer expression of ITPKA is stimulated by gene body methylation, ITPKA gene body methylation occurs early in tumor development. ITPKA enzyme expression may serve as biomarker for early detection of lung cancer); Homo sapiens [Windhorst 2017]
- medicine (the actin bundling enzyme inositol-trisphosphate 3-kinase A (ITPKA) is a target in tumor therapy, because it is upregulated in tumor but not in corresponding normal cells. Downregulation of ITPKA in lung adenocarcinoma cancers reduced both, tumor growth and metastasis); Homo sapiens [Windhorst 2017]

Names used:
- the enzyme belongs tot he IPK family, structure comparisons; Homo sapiens [Gonzalez 2004]
- the enzyme is a member of the protein kinase superfamily; Rattus norvegicus [Miller 2004]
- Arg82; Saccharomyces cerevisiae [Resnick 2005]
- ArgRIII; Saccharomyces cerevisiae [Resnick 2005]
- GsIP3K-A; Gallus gallus [Mayr 2007]
- HsIP3K-A; Homo sapiens [Mayr 2007]
- inositol (1,4,5) trisphosphate 3 kinase B; Mus musculus [Wen 2004]
- inositol (1,4,5) trisphosphate 3-kinase; Rattus norvegicus [Stokes 2006]
- inositol 1,4,5-trisphosphate 3-kinase; Mus musculus, Rattus norvegicus, Drosophila melanogaster, Homo sapiens, Sus scrofa [Hascakova-Bartova 2004, Kwon 2003, Xia 2005, Gonzalez 2004, Miller 2004, Balabin 2016]
- inositol 1,4,5-trisphosphate 3-kinase A; Rattus norvegicus, Mus musculus [Poinas 2005, Kim 2009, Chung 2016a, Choi 2018, Chung 2016b]
- inositol 1,4,5-trisphosphate 3-kinase B; Mus musculus [Miller 2009, Marechal 2010, Pouillon 2013]
- inositol 1,4,5-trisphosphate 3-kinase C; Homo sapiens, Rattus norvegicus, Mus musculus [Nalaskowski 2006, Scoumanne 2016a, Scoumanne 2016b]
- inositol 1,4,5-trisphosphate 3-kinases; Rattus norvegicus [Lloyd-Burton 2007]
- inositol 1,4,5-trisphosphate kinase 2; Homo sapiens [Wei 2016]
- inositol 1,4,5-trisphosphate-3-kinase-A; Homo sapiens [Windhorst 2009]
- inositol polyphosphate multikinase; Rattus norvegicus, Saccharomyces cerevisiae [Resnick 2005, Mayr 2007]
- inositol trisphosphate 3-kinase B; Mus musculus, Homo sapiens [Jia 2008, Stygelbout 2014]
- inositol(1,4,5)P3 3-kinase; Rattus norvegicus, Homo sapiens, Mus musculus [Erneux 2016]
- inositol(1,4,5)trisphosphate 3-kinase; Mus musculus [Erneux 2016]
- inositol(1,4,5)trisphosphate 3-kinases; Rattus norvegicus, Homo sapiens [Erneux 2016]
- inositol-1,4,5-trisphosphate 3-kinase; Gallus gallus, Homo sapiens, Rattus norvegicus, Mus musculus [Mayr 2005, Mayr 2007, Blechner 2020]
- inositol-1,4,5-trisphosphate 3-kinase A; Homo sapiens [Windhorst 2012]
- inositol-1,4,5-trisphosphate 3-kinase-A; Homo sapiens, Mus musculus [Windhorst 2012, Ashour 2015, Windhorst 2017]
- inositol-1,4,5-trisphosphate-3-kinase A; Homo sapiens [Schroeder 2013]
- inositol-1,4,5-trisphosphate-3-kinase-A; Mus musculus [Koester 2016]
- inositol-trisphosphate 3-kinase B (UniProt); Homo sapiens [Wei 2016]
- Ins(1,4,5)P(3) 3-kinase B; Mus musculus [Hascakova-Bartova 2004]
- Ins(1,4,5)P3 3-kinase; Homo sapiens, Mus musculus [Windhorst 2009, Scoumanne 2016b]
- Ins(1,4,5)P3 3-kinase isoform B; Homo sapiens, Rattus norvegicus [Brehm 2004]
- Ins(1,4,5)P3 kinase; Rattus norvegicus [Koenig 2015]
- InsP3 3-kinase A; Rattus norvegicus [Lloyd-Burton 2007]
- InsP3 3-kinase B; Rattus norvegicus [Lloyd-Burton 2007]
- InsP3 3-kinase C; Rattus norvegicus [Lloyd-Burton 2007]
- InsP3K; Rattus norvegicus [Stokes 2006]
- InsP3KB; Mus musculus [Jia 2008]
- InsP3Kinase; Homo sapiens, Mus musculus [Ashour 2015, Windhorst 2017, Blechner 2020]
- IP3 3-kinase; Drosophila melanogaster, Homo sapiens, Rattus norvegicus, Sus scrofa [Xia 2005]
- IP3 3-kinase 2; Drosophila melanogaster [Dean 2016]
- IP3-3K; Mus musculus [Hascakova-Bartova 2004]
- IP3K; Drosophila melanogaster, Homo sapiens, Rattus norvegicus, Sus scrofa, Gallus gallus [Xia 2005, Mayr 2005, Mayr 2007, Balabin 2016]
- IP3K (The IP3K family consists of three isoenzymes referred to as IP3K-A, IP3K-B, and IP3K-C differing in their degree of activation by Ca2+-calmodulin, affinity for inositol-1,4,5-trisphosphate, tissue and intracellular distribution); Homo sapiens [Mayr 2007]
- IP3K-A; Homo sapiens, Mus musculus, Rattus norvegicus [Mayr 2007, Kim 2009, Chung 2016a, Choi 2018, Chung 2016b]
- IP3K-B; Homo sapiens, Rattus norvegicus [Brehm 2004, Mayr 2007]
- IP3K-C; Homo sapiens, Rattus norvegicus [Nalaskowski 2006]
- IP3K1; Drosophila melanogaster [Terhzaz 2010]
- IP3K2; Drosophila melanogaster, Homo sapiens [Terhzaz 2010, Wei 2016, Dean 2016]
- IP3KA; Rattus norvegicus [Miller 2004, Lloyd-Burton 2007]
- IP3KB; Rattus norvegicus [Lloyd-Burton 2007]
- IP3KC; Rattus norvegicus [Lloyd-Burton 2007]
- Ipk2; Saccharomyces cerevisiae [Resnick 2005]
- IPMK; Rattus norvegicus, Saccharomyces cerevisiae [Resnick 2005]
- ITPKA; Homo sapiens, Rattus norvegicus, Mus musculus [Windhorst 2009, Windhorst 2012, Erneux 2016, Schroeder 2013, Franco-Echevarria 2014, Koester 2016, Ashour 2015, Koenig 2015, Windhorst 2017, Blechner 2020]
- Itpkb; Mus musculus, Rattus norvegicus, Homo sapiens [Wen 2004, Miller 2007, Miller 2009, Marechal 2010, Pouillon 2013, Erneux 2016, Stygelbout 2014, Koenig 2015, Wei 2016]
- Itpkc; Rattus norvegicus, Mus musculus, Homo sapiens [Erneux 2016, Scoumanne 2016a, Koenig 2015, Scoumanne 2016b]
- RnIP3K-C; Rattus norvegicus [Mayr 2007]
- wavy; Drosophila melanogaster [Dean 2016]

KM (mM):
- 0.00021 1D-myo-inositol 1,4,5-trisphosphate pH 7.1, 30°C, addition of Ca2+/calmodulin increases the Km 2fold; Rattus norvegicus [Johanson 1988]
- 0.0004 1D-myo-inositol 1,4,5-trisphosphate pH 7.2, 37°C; Sus scrofa [Yamaguchi 1988]

Organism:
- adult; Rattus norvegicus [Johanson 1988]
- recombinant IP3K overexpressed in; Escherichia coli [Choi 1997]
- Sprague-Dawley or Lewis rats; Rattus norvegicus [Johanson 1988]

Specific activity (µmol/min/mg):
- 0.0244 pH 7.2, 37°C; Sus scrofa [Yamaguchi 1988]
- 2.3 30°C; Rattus norvegicus [Johanson 1988]
- 3.5 30°C, fully activated enzyme in presence of Ca2+/calmodulin; Rattus norvegicus [Johanson 1988]

pH Optimum:
- 7.2 assay at; Sus scrofa [Yamaguchi 1988]
- 7.7; Sus scrofa [Yamaguchi 1988]
- 8.5; Rattus norvegicus [Johanson 1988]

pH Range:
- 5.5 8 below pH 5.5 and above pH 8 the activity is abolished; Sus scrofa [Yamaguchi 1988]
- 5.8 7.7 optimum pH range, increase from 75% of maximal activity at pH 5.8 to 100% at pH 7.7; Sus scrofa [Yamaguchi 1988]
- 7 9 about half-maximal activity at pH 7 and about 60% of maximal activity at pH 9; Rattus norvegicus [Johanson 1988]

References:
[Hansen 1986] Hansen, C.A.; Mah, S.; Williamson, J.R. Formation and metabolism of inositol 1,3,4,5-tetrakisphosphate in liver (1986), J. Biol. Chem., 261, 8100-8103.
[Irvine 1986] Irvine, R.F.; Letcher, A.J.; Heslop, J.P.; Berridge, M.J. The inositol tris/tetrakisphosphate pathway--demonstration of Ins(1,4,5)P3 3-kinase activity in animal tissues (1986), Nature, 320, 631-634.
[Communi 1994] Communi, D.; Vanweyenberg, V.; Erneux, C. Purification and biochemical properties of a high-molecular-mass inositol 1,4,5-trisphosphate 3-kinase isoenzyme in human platelets (1994), Biochem. J., 298, 669-673.
[Lin 1993] Lin, A.; Wallace, R.W.; Barnes, S. Purification and properties of a human platelet inositol 1,4,5-trisphosphate 3-kinase (1993), Arch. Biochem. Biophys., 303, 412-420.
[Johanson 1988] Johanson, R.A.; Hansen, C.A.; Williamson, J.R. Purification of D-myo-inositol 1,4,5-trisphosphate 3-kinase from rat brain (1988), J. Biol. Chem., 263, 7465-7471.
[Lee 1990] Lee, S.Y.; Sim, S.S.; Kim, J.W.; Moon, K.H.; Kim, J.H.; Rhee, S.G. Purification and properties of D-myo-inositol 1,4,5-trisphosphate 3-kinase from rat brain. Susceptibility to calpain (1990), J. Biol. Chem., 265, 9434-9440.
[Takazawa 1990] Takazawa, K.; Lemos, M.; Delvaux, A.; Lejeune, C.; Dumont, J.E.; Erneux, C. Rat brain inositol 1,4,5-trisphosphate 3-kinase. Ca2(+)-sensitivity, purification and antibody production (1990), Biochem. J., 268, 213-217.
[Takazawa 1988] Takazawa, K.; Passareiro, H.; Dumont, J.E.; Erneux, C. Ca2+/calmodulin-sensitive inositol 1,4,5-trisphosphate 3-kinase in rat and bovine brain tissues (1988), Biochem. Biophys. Res. Commun., 153, 632-641.
[Biden 1987] Biden, T.J.; Comte, M.; Cox, J.A.; Wollheim, C.B. Calcium-calmodulin stimulates inositol 1,4,5-trisphosphate kinase activity from insulin-secreting RINm5F cells (1987), J. Biol. Chem., 262, 9437-9440.
[Takazawa 1989b] Takazawa, K.; Passareiro, H.; Dumont, J.E.; Erneux, C. Purification of bovine brain inositol 1,4,5-trisphosphate 3-kinase. Identification of the enzyme by sodium dodecyl sulphate/polyacrylamide-gel electrophoresis (1989), Biochem. J., 261, 483-488.
[Yamaguchi 1988] Yamaguchi, K.; Hirata, M.; Kuriyama, H. Purification and characterization of inositol 1,4,5-trisphosphate 3-kinase from pig aortic smooth muscle (1988), Biochem. J., 251, 129-134.
[Yamaguchi 1987] Yamaguchi, K.; Hirata, M.; Kuriyama, H. Calmodulin activates inositol 1,4,5-trisphosphate 3-kinase activity in pig aortic smooth muscle (1987), Biochem. J., 244, 787-791.
[Kimura 1987] Kimura, Y.; Hirata, M.; Yamaguchi, K.; Koga, T. Activation by calmodulin of inositol-1,4,5-trisphosphate 3-kinase in guinea pig peritoneal macrophages (1987), Arch. Biochem. Biophys., 257, 363-369.
[Choi 1997] Choi, G.; Chang, Y.T.; Chung, S.K.; Choi, K.Y. Molecular interactions of all possible regioisomers of synthetic myo-inositol phosphates with inositol 1,4,5-trisphosphate 3-kinase (1997), Bioorg. Med. Chem. Lett., 7, 2709-2714.
[Shin 1995] Shin, Y.S.; Choi, G.; Choi, K.Y. Overexpression, purification and characterization of inositol 1,4,5-triphosphate 3-kinase from rat brain (1995), Mol. Cells, 5, 348-353.
[Wang 1995] Wang, X.L.; Akhtar, R.A.; Abdel-Latif, A.A. Purification and properties of D-myo-inositol 1,4,5-trisphosphate 3-kinase from bovine iris sphincter smooth muscle: effects of protein phosphorylation in vitro and in intact muscle (1995), Biochem. J., 308, 1009-1016.
[Communi 1997] Communi, D.; Vanweyenberg, V.; Erneux, C. D-myo-inositol 1,4,5-trisphosphate 3-kinase A is activated by receptor activation through a calcium:calmodulin-dependent protein kinase II phosphorylation mechanism (1997), EMBO J., 16, 1943-1952.
[Millard 2000] Millard, T.H.; Cullen, P.J.; Banting, G. Effects of elevated expression of inositol 1,4,5-trisphosphate 3-kinase B on Ca2+ homoeostasis in HeLa cells (2000), Biochem. J., 352, 709-715.
[Communi 1999] Communi, D.; Dewaste, V.; Erneux, C. Calcium-calmodulin-dependent protein kinase II and protein kinase C-mediated phosphorylation and activation of D-myo-inositol 1,4, 5-trisphosphate 3-kinase B in astrocytes (1999), J. Biol. Chem., 274, 14734-14742.
[Woodring 1997] Woodring, P.J.; Garrison, J.C. Expression, purification, and regulation of two isoforms of the inositol 1,4,5-trisphosphate 3-kinase (1997), J. Biol. Chem., 272, 30447-30454.
[Hascakova-Bartova 2004] Hascakova-Bartova, R.; Pouillon, V.; Dewaste, V.; Moreau, C.; Jacques, C.; Banting, G.; Schurmans, S.; Erneux, C. Identification and subcellular distribution of endogenous Ins(1,4,5)P(3) 3-kinase B in mouse tissues (2004), Biochem. Biophys. Res. Commun., 323, 920-925.
[Brehm 2004] Brehm, M.A.; Schreiber, I.; Bertsch, U.; Wegner, A.; Mayr, G.W. Identification of the actin-binding domain of Ins(1,4,5)P3 3-kinase isoform B (IP3K-B) (2004), Biochem. J., 382, 353-362.
[Kwon 2003] Kwon, Y.U.; Im, J.; Choi, G.; Kim, Y.S.; Choi, K.Y.; Chung, S.K. Synthesis of three enantiomeric pairs of scyllo-inositol phosphate and molecular interactions between all possible regioisomers of scyllo-inositol phosphate and inositol 1,4,5-trisphosphate 3-kinase (2003), Bioorg. Med. Chem. Lett., 13, 2981-2984.
[Xia 2005] Xia, H.J.; Yang, G. Inositol 1,4,5-trisphosphate 3-kinases: functions and regulations (2005), Cell Res., 15, 83-91.
[Poinas 2005] Poinas, A.; Backers, K.; Riley, A.M.; Mills, S.J.; Moreau, C.; Potter, B.V.; Erneux, C. Interaction of the catalytic domain of inositol 1,4,5-trisphosphate 3-kinase A with inositol phosphate analogues (2005), Chembiochem, 6, 1449-1457.
[Mayr 2005] Mayr, G.W.; Windhorst, S.; Hillemeier, K. Antiproliferative plant and synthetic polyphenolics are specific inhibitors of vertebrate inositol-1,4,5-trisphosphate 3-kinases and inositol polyphosphate multikinase (2005), J. Biol. Chem., 280, 13229-13240.
[Gonzalez 2004] Gonzalez, B.; Schell, M.J.; Letcher, A.J.; Veprintsev, D.B.; Irvine, R.F.; Williams, R.L. Structure of a human inositol 1,4,5-trisphosphate 3-kinase: substrate binding reveals why it is not a phosphoinositide 3-kinase (2004), Mol. Cell, 15, 689-701.
[Miller 2004] Miller, G.J.; Hurley, J.H. Crystal structure of the catalytic core of inositol 1,4,5-trisphosphate 3-kinase (2004), Mol. Cell, 15, 703-711.
[Wen 2004] Wen, B.G.; Pletcher, M.T.; Warashina, M.; Choe, S.H.; Ziaee, N.; Wiltshire, T.; Sauer, K.; Cooke, M.P. Inositol (1,4,5) trisphosphate 3 kinase B controls positive selection of T cells and modulates Erk activity (2004), Proc. Natl. Acad. Sci. USA, 101, 5604-5609.
[Resnick 2005] Resnick, A.C.; Snowman, A.M.; Kang, B.N.; Hurt, K.J.; Snyder, S.H.; Saiardi, A. Inositol polyphosphate multikinase is a nuclear PI3-kinase with transcriptional regulatory activity (2005), Proc. Natl. Acad. Sci. USA, 102, 12783-12788.
[Nalaskowski 2006] Nalaskowski, M.M.; Windhorst, S.; Stockebrand, M.C.; Mayr, G.W. Subcellular localisation of human inositol 1,4,5-trisphosphate 3-kinase C: species-specific use of alternative export sites for nucleo-cytoplasmic shuttling indicates divergent roles of the catalytic and N-terminal domains (2006), Biol. Chem., 387, 583-593.
[Stokes 2006] Stokes, A.J.; Shimoda, L.M.; Lee, J.W.; Rillero, C.; Chang, Y.; Turner, H. FceRI control of Ras via inositol (1,4,5) trisphosphate 3-kinase and inositol tetrakisphosphate (2006), Cell. Signal., 18, 640-651.
[Lloyd-Burton 2007] Lloyd-Burton, S.M.; Yu, J.C.; Irvine, R.F.; Schell, M.J. Regulation of inositol 1,4,5-trisphosphate 3-kinases by calcium and localization in cells (2007), J. Biol. Chem., 282, 9526-9535.
[Miller 2007] Miller, A.T.; Sandberg, M.; Huang, Y.H.; Young, M.; Sutton, S.; Sauer, K.; Cooke, M.P. Production of Ins(1,3,4,5)P4 mediated by the kinase Itpkb inhibits store-operated calcium channels and regulates B cell selection and activation [Erratum to document cited in CA146:460525] (2007), Nat. Immunol., 8, 780.
[Mayr 2007] Mayr, G.W.; Windhorst, S.; Hillemeier, K. Antiproliferative plant and synthetic polyphenolics are specific inhibitors of vertebrate inositol-1,4,5-trisphosphate 3-kinases and inositol polyphosphate multikinase. [Erratum to document cited in CA143:003106] (2007), J. Biol. Chem., 282, 35424.
[Windhorst 2009] Windhorst, S.; Fliegert, R.; Blechner, C.; Mollmann, K.; Hosseini, Z.; Gunther, T.; Eiben, M.; Chang, L.; Lin, H.Y.; Fanick, W.; Schumacher, U.; Brandt, B.; Mayr, G.W. Inositol-1,4,5-trisphosphate-3-kinase-A is a new cell motility-promoting protein that increases the metastatic potential of tumour cells by two functional activities (2009), J. Biol. Chem., 285, 5541-5554.
[Miller 2009] Miller, A.T.; Beisner, D.R.; Liu, D.; Cooke, M.P. Inositol 1,4,5-trisphosphate 3-kinase B is a negative regulator of BCR signaling that controls B cell selection and tolerance induction (2009), J. Immunol., 182, 4696-4704.
[Kim 2009] Kim, I.H.; Park, S.K.; Hong, S.T.; Jo, Y.S.; Kim, E.J.; Park, E.H.; Han, S.B.; Shin, H.S.; Sun, W.; Kim, H.T.; Soderling, S.H.; Kim, H. Inositol 1,4,5-trisphosphate 3-kinase a functions as a scaffold for synaptic Rac signaling (2009), J. Neurosci., 29, 14039-14049.
[Jia 2008] Jia, Y.; Loison, F.; Hattori, H.; Li, Y.; Erneux, C.; Park, S.Y.; Gao, C.; Chai, L.; Silberstein, L.E.; Schurmans, S.; Luo, H.R. Inositol trisphosphate 3-kinase B (InsP3KB) as a physiological modulator of myelopoiesis (2008), Proc. Natl. Acad. Sci. USA, 105, 4739-4744.
[Terhzaz 2010] Terhzaz, S.; Finlayson, A.J.; Stirrat, L.; Yang, J.; Tricoire, H.; Woods, D.J.; Dow, J.A.; Davies, S.A. Cell-specific inositol 1,4,5 trisphosphate 3-kinase mediates epithelial cell apoptosis in response to oxidative stress in Drosophila (2010), Cell. Signal., 22, 737-748.
[Windhorst 2012] Windhorst, S.; Minge, D.; Baehring, R.; Hueser, S.; Schob, C.; Blechner, C.; Lin, H.Y.; Mayr, G.W.; Kindler, S. Inositol-1,4,5-trisphosphate 3-kinase A regulates dendritic morphology and shapes synaptic Ca2+ transients (2012), Cell. Signal., 24, 750-757.
[Marechal 2010] Marechal, Y.; Queant, S.; Polizzi, S.; Pouillon, V.; Schurmans, S. Inositol 1,4,5-trisphosphate 3-kinase B controls survival and prevents anergy in B cells (2010), Immunobiology, 216, 103-109.
[Pouillon 2013] Pouillon, V.; Maréchal, Y.; Frippiat, C.; Erneux, C.; Schurmans, S. Inositol 1,4,5-trisphosphate 3-kinase B (Itpkb) controls survival, proliferation and cytokine production in mouse peripheral T cells (2013), Adv. Biol. Regul., 53, 39-50.
[Erneux 2016] Erneux, C.; Ghosh, S.; Koenig, S. Inositol(1,4,5)P3 3-kinase isoenzymes: catalytic properties and importance of targeting to F-actin to understand function (2016), Adv. Biol. Regul., 60, 135-143.
[Scoumanne 2016a] Scoumanne, A.; Molina-Ortiz, P.; Monteyne, D.; Perez-Morga, D.; Erneux, C.; Schurmans, S. Specific expression and function of inositol 1,4,5-trisphosphate 3-kinase C (ITPKC) in wild type and knock-out mice (2016), Adv. Biol. Regul., 62, 1-10.
[Schroeder 2013] Schroeder, D.; Rehbach, C.; Seyffarth, C.; Neuenschwander, M.; Kries, J.V.; Windhorst, S. Identification of a new membrane-permeable inhibitor against inositol-1,4,5-trisphosphate-3-kinase A (2013), Biochem. Biophys. Res. Commun., 439, 228-234.
[Franco-Echevarria 2014] Franco-Echevarria, E.; Banos-Sanz, J.I.; Monterroso, B.; Round, A.; Sanz-Aparicio, J.; Gonzalez, B. A new calmodulin-binding motif for inositol 1,4,5-trisphosphate 3-kinase regulation (2014), Biochem. J., 463, 319-328.
[Stygelbout 2014] Stygelbout, V.; Leroy, K.; Pouillon, V.; Ando, K.; DAmico, E.; Jia, Y.; Luo, H.R.; Duyckaerts, C.; Erneux, C.; Schurmans, S.; Brion, J.P. Inositol trisphosphate 3-kinase B is increased in human Alzheimer brain and exacerbates mouse Alzheimer pathology (2014), Brain, 137, 537-552.
[Koester 2016] Koester, J.D.; Leggewie, B.; Blechner, C.; Brandt, N.; Fester, L.; Rune, G.; Schweizer, M.; Kindler, S.; Windhorst, S. Inositol-1,4,5-trisphosphate-3-kinase-A controls morphology of hippocampal dendritic spines (2016), Cell. Signal., 28, 83-90.
[Ashour 2015] Ashour, D.J.; Pelka, B.; Jaaks, P.; Wundenberg, T.; Blechner, C.; Zobiak, B.; Failla, A.V.; Windhorst, S. The catalytic domain of inositol-1,4,5-trisphosphate 3-kinase-a contributes to ITPKA-induced modulation of F-actin (2015), Cytoskeleton (Hoboken), 72, 93-100.
[Koenig 2015] Koenig, S.; Moreau, C.; Dupont, G.; Scoumanne, A.; Erneux, C. Regulation of NGF-driven neurite outgrowth by Ins(1,4,5)P3 kinase is specifically associated with the two isoenzymes Itpka and Itpkb in a model of PC12 cells (2015), FEBS J., 282, 2553-2569.
[Chung 2016a] Chung, S.; Kim, I.H.; Lee, D.; Park, K.; Kim, J.Y.; Lee, Y.K.; Kim, E.J.; Lee, H.W.; Choi, J.S.; Son, G.H.; Sun, W.; Shin, K.S.; Kim, H. The role of inositol 1,4,5-trisphosphate 3-kinase A in regulating emotional behavior and amygdala function (2016), Sci. Rep., 6, 23757.
[Scoumanne 2016b] Scoumanne, A.; Molina-Ortiz, P.; Monteyne, D.; Perez-Morga, D.; Erneux, C.; Schurmans, S. Specific expression and function of inositol 1,4,5-trisphosphate 3-kinase C (ITPKC) in wild type and knock-out mice (2016), Adv. Biol. Regul., 62, 1-10 .
[Windhorst 2017] Windhorst, S.; Song, K.; Gazdar, A.F. Inositol-1,4,5-trisphosphate 3-kinase-A (ITPKA) is frequently over-expressed and functions as an oncogene in several tumor types (2017), Biochem. Pharmacol., 137, 1-9 .
[Wei 2016] Wei, R.; Cao, G.; Deng, Z.; Su, J.; Cai, L. miR-140-5p attenuates chemotherapeutic drug-induced cell death by regulating autophagy through inositol 1,4,5-trisphosphate kinase 2 (IP3k2) in human osteosarcoma cells (2016), Biosci. Rep., 36, art:e00392 .
[Dean 2016] Dean, D.; Maroja, L.; Cottrill, S.; Bomkamp, B.; Westervelt, K.; Deitcher, D. The wavy mutation maps to the inositol 1,4,5-Trisphosphate 3-Kinase 2 (IP3K2) gene of drosophila and interacts with IP3R to affect wing development (2016), G3 (Bethesda), 6, 299-310 .
[Balabin 2016] Balabin, F.A.; Sveshnikova, A.N. Computational biology analysis of platelet signaling reveals roles of feedbacks through phospholipase C and inositol 1,4,5-trisphosphate 3-kinase in controlling amplitude and duration of calcium oscillations (2016), Mathr. Biosci., 276, 67-74 .
[Blechner 2020] Blechner, C.; Becker, L.; Fuchs, H.; Rathkolb, B.; Prehn, C.; Adler, T.; Calzada-Wack, J.; Garrett, L.; Gailus-Durner, V.; Morellini, F.; Conrad, S.; Hoelter, S.M.; Wolf, E.; Klopstock, T.; Adamski, J.; Busch, D.; de Angelis, M.H.; Schmeisser, M.J.; Windhorst, S. Physiological relevance of the neuronal isoform of inositol-1,4,5-trisphosphate 3-kinases in mice (2020), Neurosci. Lett., 735, 135206 .
[Choi 2018] Choi, B.; Lee, H.W.; Mo, S.; Kim, J.Y.; Kim, H.W.; Rhyu, I.J.; Hong, E.; Lee, Y.K.; Choi, J.S.; Kim, C.H.; Kim, H. Inositol 1,4,5-trisphosphate 3-kinase A overexpressed in mouse forebrain modulates synaptic transmission and mGluR-LTD of CA1 pyramidal neurons (2018), PLoS ONE, 13, e0193859 .
[Chung 2016b] Chung, S.; Kim, I.H.; Lee, D.; Park, K.; Kim, J.Y.; Lee, Y.K.; Kim, E.J.; Lee, H.W.; Choi, J.S.; Son, G.H.; Sun, W.; Shin, K.S.; Kim, H. The role of inositol 1,4,5-trisphosphate 3-kinase A in regulating emotional behavior and amygdala function (2016), Sci. Rep., 6, 23757 .